Organism: Mus musculus
Source: TRRUST v2
Content: regulatory links found by sentence-based text mining and checked by hand

Repressed targets (8):
- Vcam1 (vascular cell adhesion molecule 1): PMID 23042815
- Adipoq (adiponectin, C1Q and collagen domain containing): PMID 18669923
- Notch1 (notch 1): PMID 19605688
- Bglap2 (bone gamma-carboxyglutamate protein 2): PMID 18287524
- Col1a2 (collagen, type I, alpha 2): PMID 16126788
- Alpl (alkaline phosphatase, liver/bone/kidney): PMID 18287524
- Runx2 (runt related transcription factor 2): PMID 18287524
- Smarcc1 (SWI/SNF related BAF chromatin remodeling complex subunit C1): PMID 15016815

Transcription factor: Id3 (inhibitor of DNA binding 3)
